MNXR134787: acyl-CoA:malonyl-CoA C-acyltransferase (decarboxylating, oxoacyl-

Reaction: acetyl-CoA + 8 malonyl-CoA + S-adenosyl-L-methionine + 11 NADPH = dihydromonacolin L
Not balanced or not checked.
Compounds:
- acetyl-CoA (MNXM1104266; chebi:57288), C23H34N7O17P3S, charge -4, SMILES CC(=O)SCCNC(=O)CCNC(=O)[C@H](O)C(C)(C)COP(=O)([O-])OP(=O)([O-])OC[C@H]1O[C@@H](N2C=NC3=C2N=CN=C3N)[C@H](O)[C@@H]1OP(=O)([O-])[O-]
- malonyl-CoA (MNXM1106093; chebi:57384), C24H33N7O19P3S, charge -5, SMILES CC(C)(COP(=O)([O-])OP(=O)([O-])OC[C@H]1O[C@@H](N2C=NC3=C2N=CN=C3N)[C@H](O)[C@@H]1OP(=O)([O-])[O-])[C@@H](O)C(=O)NCCC(=O)NCCSC(=O)CC(=O)[O-]
- S-adenosyl-L-methionine (MNXM1363767; chebi:59789), C15H23N6O5S, charge 1, SMILES C[S+](CC[C@H]([NH3+])C(=O)[O-])C[C@H]1O[C@@H](N2C=NC3=C2N=CN=C3N)[C@H](O)[C@@H]1O
- NADPH (MNXM738702; chebi:57783), C21H26N7O17P3, charge -4, SMILES NC(=O)C1=CN([C@@H]2O[C@H](COP(=O)([O-])OP(=O)([O-])OC[C@H]3O[C@@H](N4C=NC5=C4N=CN=C5N)[C@H](OP(=O)([O-])[O-])[C@@H]3O)[C@@H](O)[C@H]2O)C=CC1
- dihydromonacolin L (MNXM3587; chebi:14158), C19H30O3, charge 0, SMILES C[C@@H]1CC[C@@H]2[C@@H](CC[C@@H]3C[C@@H](O)CC(=O)O3)[C@@H](C)C=C[C@H]2C1
EC numbers: 2.3.1.161 (lovastatin nonaketide synthase)

The same reaction in each source database:
- ModelSEED rxn05017 (acyl-CoA:malonyl-CoA C-acyltransferase (decarboxylating, oxoacyl-; and enoyl-reducing, thioester-hydrolysing)): 11 NADPH + S-Adenosyl-L-methionine + Acetyl-CoA + 10 H+ + 8 Malonyl-CoA = Dihydromonacolin L
